Reaction: NADP+ + Octanoyl-[acp] <-> H+ + NADPH + trans-Oct-2-enoyl-[acp] (SABIO-RK)
Pathways: Fatty acid biosynthesis; Fatty acid metabolism; Metabolic pathways
KEGG Reaction: R04959